Relations of Homo sapiens NUDT12 in PathBank, through Pathway Commons
The pairs below are inferred automatically from reactions and complexes. Any citations are for those, not for the pair itself.

NUDT12 catalyses a step that follows the step catalysed by CAT; TYRP1.
NUDT12 catalyses a step that precedes the step catalysed by ACSS1; ACSS2 [PMID 3741411, 6884990, 10843999, 10884298, 12239217, 12543708 and 2 more]; ACSS3; PRPS1L1.